A drug group

Name of this drug group: Lasmiditan
KEGG drug group DG01332

Members:
  D10338  Lasmiditan (USAN/INN)
  D10424  Lasmiditan succinate (JAN/USAN)  <JP/US>

Comment:
  ATC code: N02CC08
